Amino Acid and Fatty Acid Metabolism Disorders Trigger Oxidative Stress and Inflammatory Response in Excessive Dietary Valine-Induced NAFLD of Laying Hens
Amino Acid and Fatty Acid Metabolism Disorders Trigger Oxidative Stress and Inflammatory Response in Excessive Dietary Valine-Induced NAFLD of Laying Hens. Huafeng Jian, et al. Front Nutr. 2022;9:849767. PMC9040670, F8

The possible molecular mechanism of dietary valine regulates amino acid and fatty acid metabolism mediated by the GCN2-TORC1-Autophagy pathway in NAFLD of laying hens.

Possible Homo sapiens genes, matched automatically to the figure's text: EIF2A, ATF4, ASNS, FGF19, FAS
Possible Mus musculus genes, matched automatically to the figure's text: oh, Eif2a, Atf4, Asns, Fas
